MNXR152273: UDP-N-acetylmuramate:L-alanyl-gamma-D-glutamyl-meso-diaminopimelate-D-alanine ligase

Reaction: UDP-N-acetyl-alpha-D-muramate + ATP + L-alanine-D-glutamate-meso-2,6-diaminoheptanedioate-D-alanine = UDP-N-acetylmuramoyl-L-alanyl-D-gamma-glutamyl-meso-2,6-diaminopimelate-D-alanine + H(+) + ADP + phosphate
Mass and charge balanced.

The same reaction in each source database:
- BiGG UM4PL (UDP-N-acetylmuramate:L-alanyl-gamma-D-glutamyl-meso-diaminopimelate-D-alanine ligase): ADP C10H12N5O10P2 + H+ + Phosphate + UDP-N-acetylmuramoyl-L-alanyl-D-gamma-glutamyl-meso-2,6-diaminopimelate-D-alanine = L-alanine-D-glutamate-meso-2,6-diaminoheptanedioate-D-alanine + ATP C10H12N5O13P3 + UDP-N-acetylmuramate
- ModelSEED rxn09360 (UDP-N-acetylmuramate:L-alanyl-gamma-D-glutamyl-meso-diaminopimelate-D-alanine ligase; UM4PL): ATP + UDP-MurNAc + L-alanine-D-glutamate-meso-2,6-diaminoheptanedioate-D-alanine = ADP + Phosphate + H+ + UDP-N-acetylmuramoyl-L-alanyl-D-gamma-glutamyl-meso-2,6-diaminopimelate-D-alanine
